Ozone (part 33 of 46)
Homo sapiens, Comparative Toxicogenomics Database, MeSH D010126

- [Air Pollutants results in increased abundance of [Acrolein co-treated with methacrylaldehyde co-treated with alpha-pinene co-treated with Ozone]] which results in increased oxidation of SCARB2 mRNA (PMID 32699268)
- [Volatile Organic Compounds co-treated with Ozone] results in increased oxidation of SCARB2 mRNA (PMID 32699268)
- [Air Pollutants results in increased abundance of Ozone] which affects the expression of SCIMP mRNA (PMID 35430440)
- [Air Pollutants results in increased abundance of Ozone] which affects the expression of SCO1 mRNA (PMID 35430440)
- [Air Pollutants results in increased abundance of Ozone] which affects the expression of SCO2 mRNA (PMID 35430440)
- [Air Pollutants results in increased abundance of Ozone] which affects the expression of SCOC mRNA (PMID 35430440)
- [Air Pollutants results in increased abundance of Ozone] which affects the expression of SCPEP1 mRNA (PMID 35430440)
- [Acrolein co-treated with methacrylaldehyde co-treated with alpha-pinene co-treated with Ozone] results in increased oxidation of SCRIB mRNA (PMID 32699268)
- [Air Pollutants results in increased abundance of [Acrolein co-treated with methacrylaldehyde co-treated with alpha-pinene co-treated with Ozone]] which results in increased oxidation of SCRIB mRNA (PMID 32699268)
- [Air Pollutants results in increased abundance of Ozone] which affects the expression of SCRIB mRNA (PMID 35430440)
- [Volatile Organic Compounds co-treated with Ozone] results in increased oxidation of SCRIB mRNA (PMID 32699268)
- [Air Pollutants results in increased abundance of Ozone] which affects the expression of SCRN1 mRNA (PMID 35430440)
- [Acrolein co-treated with methacrylaldehyde co-treated with alpha-pinene co-treated with Ozone] results in increased oxidation of SCYL1 mRNA (PMID 32699268)
- [Air Pollutants results in increased abundance of [Acrolein co-treated with methacrylaldehyde co-treated with alpha-pinene co-treated with Ozone]] which results in increased oxidation of SCYL1 mRNA (PMID 32699268)
- [Volatile Organic Compounds co-treated with Ozone] results in increased oxidation of SCYL1 mRNA (PMID 32699268)
- [Air Pollutants results in increased abundance of Ozone] which affects the expression of SDAD1 mRNA (PMID 35430440)
- [Acrolein co-treated with methacrylaldehyde co-treated with alpha-pinene co-treated with Ozone] results in increased oxidation of SDC1 mRNA (PMID 32699268)
- [Air Pollutants results in increased abundance of [Acrolein co-treated with methacrylaldehyde co-treated with alpha-pinene co-treated with Ozone]] which results in increased oxidation of SDC1 mRNA (PMID 32699268)
- [Volatile Organic Compounds co-treated with Ozone] results in increased oxidation of SDC1 mRNA (PMID 32699268)
- [Acrolein co-treated with methacrylaldehyde co-treated with alpha-pinene co-treated with Ozone] results in decreased expression of SDCBP mRNA (PMID 32699268)
- [Air Pollutants results in increased abundance of [Acrolein co-treated with methacrylaldehyde co-treated with alpha-pinene co-treated with Ozone]] which results in decreased expression of SDCBP mRNA (PMID 32699268)
- [Air Pollutants results in increased abundance of Ozone] which affects the expression of SDCBP mRNA (PMID 35430440)
- [Volatile Organic Compounds co-treated with Ozone] results in decreased expression of SDCBP mRNA (PMID 32699268)
- [Acrolein co-treated with methacrylaldehyde co-treated with alpha-pinene co-treated with Ozone] results in increased oxidation of SDCCAG8 mRNA (PMID 32699268)
- [Air Pollutants results in increased abundance of [Acrolein co-treated with methacrylaldehyde co-treated with alpha-pinene co-treated with Ozone]] which results in increased oxidation of SDCCAG8 mRNA (PMID 32699268)
- [Volatile Organic Compounds co-treated with Ozone] results in increased oxidation of SDCCAG8 mRNA (PMID 32699268)
- [Acrolein co-treated with methacrylaldehyde co-treated with alpha-pinene co-treated with Ozone] results in increased oxidation of SDF4 mRNA (PMID 32699268)
- [Air Pollutants results in increased abundance of [Acrolein co-treated with methacrylaldehyde co-treated with alpha-pinene co-treated with Ozone]] which results in increased oxidation of SDF4 mRNA (PMID 32699268)
- [Air Pollutants results in increased abundance of Ozone] which affects the expression of SDF4 mRNA (PMID 35430440)
- [Volatile Organic Compounds co-treated with Ozone] results in increased oxidation of SDF4 mRNA (PMID 32699268)
- [Acrolein co-treated with methacrylaldehyde co-treated with alpha-pinene co-treated with Ozone] results in decreased expression of SDHA mRNA (PMID 32699268)
- [Air Pollutants results in increased abundance of [Acrolein co-treated with methacrylaldehyde co-treated with alpha-pinene co-treated with Ozone]] which results in decreased expression of SDHA mRNA (PMID 32699268)
- [Air Pollutants results in increased abundance of Ozone] which affects the expression of SDHA mRNA (PMID 35430440)
- [Volatile Organic Compounds co-treated with Ozone] results in decreased expression of SDHA mRNA (PMID 32699268)
- [Air Pollutants results in increased abundance of Ozone] which affects the expression of SDHAF1 mRNA (PMID 35430440)
- [Acrolein co-treated with methacrylaldehyde co-treated with alpha-pinene co-treated with Ozone] results in decreased expression of SDHB mRNA (PMID 32699268)
- [Air Pollutants results in increased abundance of [Acrolein co-treated with methacrylaldehyde co-treated with alpha-pinene co-treated with Ozone]] which results in decreased expression of SDHB mRNA (PMID 32699268)
- [Volatile Organic Compounds co-treated with Ozone] results in decreased expression of SDHB mRNA (PMID 32699268)
- [Air Pollutants results in increased abundance of Ozone] which affects the expression of SDHD mRNA (PMID 35430440)
- [Acrolein co-treated with methacrylaldehyde co-treated with alpha-pinene co-treated with Ozone] results in increased oxidation of SEC14L1 mRNA (PMID 32699268)
- [Air Pollutants results in increased abundance of [Acrolein co-treated with methacrylaldehyde co-treated with alpha-pinene co-treated with Ozone]] which results in increased oxidation of SEC14L1 mRNA (PMID 32699268)
- [Air Pollutants results in increased abundance of Ozone] which affects the expression of SEC14L1 mRNA (PMID 35430440)
- [Volatile Organic Compounds co-treated with Ozone] results in increased oxidation of SEC14L1 mRNA (PMID 32699268)
- [Acrolein co-treated with methacrylaldehyde co-treated with alpha-pinene co-treated with Ozone] results in increased oxidation of SEC16A mRNA (PMID 32699268)
- [Air Pollutants results in increased abundance of [Acrolein co-treated with methacrylaldehyde co-treated with alpha-pinene co-treated with Ozone]] which results in increased oxidation of SEC16A mRNA (PMID 32699268)
- [Volatile Organic Compounds co-treated with Ozone] results in increased oxidation of SEC16A mRNA (PMID 32699268)
- [Air Pollutants results in increased abundance of Ozone] which affects the expression of SEC22C mRNA (PMID 35430440)
- [Air Pollutants results in increased abundance of Ozone] which affects the expression of SEC23A mRNA (PMID 35430440)
- [Air Pollutants results in increased abundance of Ozone] which affects the expression of SEC24A mRNA (PMID 35430440)
- [Acrolein co-treated with methacrylaldehyde co-treated with alpha-pinene co-treated with Ozone] results in increased oxidation of SEC24C mRNA (PMID 32699268)
- [Air Pollutants results in increased abundance of [Acrolein co-treated with methacrylaldehyde co-treated with alpha-pinene co-treated with Ozone]] which results in increased oxidation of SEC24C mRNA (PMID 32699268)
- [Volatile Organic Compounds co-treated with Ozone] results in increased oxidation of SEC24C mRNA (PMID 32699268)
- [Air Pollutants results in increased abundance of Ozone] which affects the expression of SEC31A mRNA (PMID 35430440)
- [Acrolein co-treated with methacrylaldehyde co-treated with alpha-pinene co-treated with Ozone] results in decreased expression of SEC31B mRNA (PMID 32699268)
- [Air Pollutants results in increased abundance of [Acrolein co-treated with methacrylaldehyde co-treated with alpha-pinene co-treated with Ozone]] which results in decreased expression of SEC31B mRNA (PMID 32699268)
- [Volatile Organic Compounds co-treated with Ozone] results in decreased expression of SEC31B mRNA (PMID 32699268)
- [Air Pollutants results in increased abundance of Ozone] which affects the expression of SECISBP2 mRNA (PMID 35430440)
- [Acrolein co-treated with methacrylaldehyde co-treated with alpha-pinene co-treated with Ozone] results in increased oxidation of SEH1L mRNA (PMID 32699268)
- [Air Pollutants results in increased abundance of [Acrolein co-treated with methacrylaldehyde co-treated with alpha-pinene co-treated with Ozone]] which results in increased oxidation of SEH1L mRNA (PMID 32699268)
- [Volatile Organic Compounds co-treated with Ozone] results in increased oxidation of SEH1L mRNA (PMID 32699268)
- [Air Pollutants results in increased abundance of Ozone] which affects the expression of SEL1L mRNA (PMID 35430440)
- [Acrolein co-treated with methacrylaldehyde co-treated with alpha-pinene co-treated with Ozone] results in increased oxidation of SELENBP1 mRNA (PMID 32699268)
- [Air Pollutants results in increased abundance of [Acrolein co-treated with methacrylaldehyde co-treated with alpha-pinene co-treated with Ozone]] which results in increased oxidation of SELENBP1 mRNA (PMID 32699268)
- [Volatile Organic Compounds co-treated with Ozone] results in increased oxidation of SELENBP1 mRNA (PMID 32699268)
- [Air Pollutants results in increased abundance of Ozone] which affects the expression of SEMA3B mRNA (PMID 35430440)
- [Acrolein co-treated with methacrylaldehyde co-treated with alpha-pinene co-treated with Ozone] results in decreased expression of SEMA3F mRNA (PMID 32699268)
- [Air Pollutants results in increased abundance of [Acrolein co-treated with methacrylaldehyde co-treated with alpha-pinene co-treated with Ozone]] which results in decreased expression of SEMA3F mRNA (PMID 32699268)
- [Volatile Organic Compounds co-treated with Ozone] results in decreased expression of SEMA3F mRNA (PMID 32699268)
- [Air Pollutants results in increased abundance of Ozone] which results in increased expression of SEMA4A mRNA (PMID 26035830)
- [Air Pollutants results in increased abundance of Ozone] which affects the expression of SEMA4B mRNA (PMID 35430440)
- [Air Pollutants results in increased abundance of Ozone] which affects the expression of SEMA4D mRNA (PMID 35430440)
- [Acrolein co-treated with methacrylaldehyde co-treated with alpha-pinene co-treated with Ozone] results in decreased expression of SEMA4F mRNA (PMID 32699268)
- [Air Pollutants results in increased abundance of [Acrolein co-treated with methacrylaldehyde co-treated with alpha-pinene co-treated with Ozone]] which results in decreased expression of SEMA4F mRNA (PMID 32699268)
- [Volatile Organic Compounds co-treated with Ozone] results in decreased expression of SEMA4F mRNA (PMID 32699268)
- [Air Pollutants results in increased abundance of Ozone] which affects the expression of SEMA7A mRNA (PMID 35430440)
- [Air Pollutants results in increased abundance of Ozone] which affects the expression of SENP1 mRNA (PMID 35430440)
- [Air Pollutants results in increased abundance of Ozone] which affects the expression of SENP3 mRNA (PMID 35430440)
- [Acrolein co-treated with methacrylaldehyde co-treated with alpha-pinene co-treated with Ozone] results in decreased expression of SENP6 mRNA (PMID 32699268)
- [Air Pollutants results in increased abundance of [Acrolein co-treated with methacrylaldehyde co-treated with alpha-pinene co-treated with Ozone]] which results in decreased expression of SENP6 mRNA (PMID 32699268)
- [Volatile Organic Compounds co-treated with Ozone] results in decreased expression of SENP6 mRNA (PMID 32699268)
- [Air Pollutants results in increased abundance of Ozone] which affects the expression of SEPHS1 mRNA (PMID 35430440)
- [Acrolein co-treated with methacrylaldehyde co-treated with Ozone] results in increased oxidation of SEPT2 mRNA (PMID 32845096)
- [Acrolein co-treated with methacrylaldehyde co-treated with Ozone] results in increased oxidation of SEPT6 mRNA (PMID 32845096)
- [Acrolein co-treated with methacrylaldehyde co-treated with Ozone] results in increased oxidation of SEPT8 mRNA (PMID 32845096)
- [Acrolein co-treated with methacrylaldehyde co-treated with alpha-pinene co-treated with Ozone] results in increased oxidation of SEPTIN2 mRNA (PMID 32699268)
- [Air Pollutants results in increased abundance of [Acrolein co-treated with methacrylaldehyde co-treated with alpha-pinene co-treated with Ozone]] which results in increased oxidation of SEPTIN2 mRNA (PMID 32699268)
- [Volatile Organic Compounds co-treated with Ozone] results in increased oxidation of SEPTIN2 mRNA (PMID 32699268)
- [Acrolein co-treated with methacrylaldehyde co-treated with alpha-pinene co-treated with Ozone] results in increased oxidation of SEPTIN4 mRNA (PMID 32699268)
- [Air Pollutants results in increased abundance of [Acrolein co-treated with methacrylaldehyde co-treated with alpha-pinene co-treated with Ozone]] which results in increased oxidation of SEPTIN4 mRNA (PMID 32699268)
- [Volatile Organic Compounds co-treated with Ozone] results in increased oxidation of SEPTIN4 mRNA (PMID 32699268)
- [Acrolein co-treated with methacrylaldehyde co-treated with alpha-pinene co-treated with Ozone] results in increased oxidation of SEPTIN8 mRNA (PMID 32699268)
- [Air Pollutants results in increased abundance of [Acrolein co-treated with methacrylaldehyde co-treated with alpha-pinene co-treated with Ozone]] which results in increased oxidation of SEPTIN8 mRNA (PMID 32699268)
- [Volatile Organic Compounds co-treated with Ozone] results in increased oxidation of SEPTIN8 mRNA (PMID 32699268)
- [Acrolein co-treated with methacrylaldehyde co-treated with alpha-pinene co-treated with Ozone] affects the expression of SEPTIN9 mRNA (PMID 32699268)
- [Acrolein co-treated with methacrylaldehyde co-treated with Ozone] results in increased expression of SEPTIN9 mRNA (PMID 32845096)
- [Air Pollutants results in increased abundance of [Acrolein co-treated with methacrylaldehyde co-treated with alpha-pinene co-treated with Ozone]] which affects the expression of SEPTIN9 mRNA (PMID 32699268)
- [Volatile Organic Compounds co-treated with Ozone] affects the expression of SEPTIN9 mRNA (PMID 32699268)
- [Acrolein co-treated with methacrylaldehyde co-treated with alpha-pinene co-treated with Ozone] results in decreased expression of SERAC1 mRNA (PMID 32699268)
- [Air Pollutants results in increased abundance of [Acrolein co-treated with methacrylaldehyde co-treated with alpha-pinene co-treated with Ozone]] which results in decreased expression of SERAC1 mRNA (PMID 32699268)
- [Volatile Organic Compounds co-treated with Ozone] results in decreased expression of SERAC1 mRNA (PMID 32699268)
- [Air Pollutants results in increased abundance of Ozone] which affects the expression of SERBP1 mRNA (PMID 35430440)
- [Acrolein co-treated with methacrylaldehyde co-treated with alpha-pinene co-treated with Ozone] results in increased expression of SERF2 mRNA (PMID 32699268)
- [Air Pollutants results in increased abundance of [Acrolein co-treated with methacrylaldehyde co-treated with alpha-pinene co-treated with Ozone]] which results in increased expression of SERF2 mRNA (PMID 32699268)
- [Volatile Organic Compounds co-treated with Ozone] results in increased expression of SERF2 mRNA (PMID 32699268)
- [Acrolein co-treated with methacrylaldehyde co-treated with alpha-pinene co-treated with Ozone] results in decreased expression of SERHL2 mRNA (PMID 32699268)
- [Air Pollutants results in increased abundance of [Acrolein co-treated with methacrylaldehyde co-treated with alpha-pinene co-treated with Ozone]] which results in decreased expression of SERHL2 mRNA (PMID 32699268)
- [Volatile Organic Compounds co-treated with Ozone] results in decreased expression of SERHL2 mRNA (PMID 32699268)
- [Air Pollutants results in increased abundance of Ozone] which affects the expression of SERINC1 mRNA (PMID 35430440)
- [Acrolein co-treated with methacrylaldehyde co-treated with alpha-pinene co-treated with Ozone] results in increased oxidation of SERINC3 mRNA (PMID 32699268)
- [Air Pollutants results in increased abundance of [Acrolein co-treated with methacrylaldehyde co-treated with alpha-pinene co-treated with Ozone]] which results in increased oxidation of SERINC3 mRNA (PMID 32699268)
- [Air Pollutants results in increased abundance of Ozone] which affects the expression of SERINC3 mRNA (PMID 35430440)
- [Volatile Organic Compounds co-treated with Ozone] results in increased oxidation of SERINC3 mRNA (PMID 32699268)
- [Air Pollutants results in increased abundance of Ozone] which affects the expression of SERP1 mRNA (PMID 35430440)
- [Air Pollutants results in increased abundance of Ozone] which affects the expression of SERPINB10 mRNA (PMID 35430440)
- [Aripiprazole co-treated with Ozone] results in increased expression of SERPINB2 mRNA (PMID 31476115)
- [Air Pollutants results in increased abundance of Ozone] which affects the expression of SERPINB9 mRNA (PMID 35430440)
- [Air Pollutants results in increased abundance of Ozone] which affects the expression of SERTAD1 mRNA (PMID 35430440)
- [Air Pollutants results in increased abundance of Ozone] which affects the expression of SESN2 mRNA (PMID 35430440)
- [Air Pollutants results in increased abundance of Ozone] which affects the expression of SETD1A mRNA (PMID 35430440)
- [Air Pollutants results in increased abundance of Ozone] which affects the expression of SETD1B mRNA (PMID 35430440)
- [Air Pollutants results in increased abundance of Ozone] which affects the expression of SETD2 mRNA (PMID 35430440)
- [Acrolein co-treated with methacrylaldehyde co-treated with alpha-pinene co-treated with Ozone] results in decreased expression of and results in increased oxidation of SETD6 mRNA (PMID 32699268)
- [Air Pollutants results in increased abundance of [Acrolein co-treated with methacrylaldehyde co-treated with alpha-pinene co-treated with Ozone]] which results in decreased expression of and results in increased oxidation of SETD6 mRNA (PMID 32699268)
- [Volatile Organic Compounds co-treated with Ozone] results in decreased expression of and results in increased oxidation of SETD6 mRNA (PMID 32699268)
- [Air Pollutants results in increased abundance of Ozone] which affects the expression of SETDB2 mRNA (PMID 35430440)
- [Air Pollutants results in increased abundance of Ozone] which affects the expression of SEZ6 mRNA (PMID 35430440)
- [Acrolein co-treated with methacrylaldehyde co-treated with alpha-pinene co-treated with Ozone] results in decreased expression of and results in increased oxidation of SF1 mRNA (PMID 32699268)
- [Air Pollutants results in increased abundance of [Acrolein co-treated with methacrylaldehyde co-treated with alpha-pinene co-treated with Ozone]] which results in decreased expression of and results in increased oxidation of SF1 mRNA (PMID 32699268)
- [Air Pollutants results in increased abundance of Ozone] which affects the expression of SF1 mRNA (PMID 35430440)
- [Volatile Organic Compounds co-treated with Ozone] results in decreased expression of and results in increased oxidation of SF1 mRNA (PMID 32699268)
- [Air Pollutants results in increased abundance of Ozone] which affects the expression of SF3B3 mRNA (PMID 35430440)
- [Acrolein co-treated with methacrylaldehyde co-treated with alpha-pinene co-treated with Ozone] results in increased expression of SF3B4 mRNA (PMID 32699268)
- [Air Pollutants results in increased abundance of [Acrolein co-treated with methacrylaldehyde co-treated with alpha-pinene co-treated with Ozone]] which results in increased expression of SF3B4 mRNA (PMID 32699268)
- [Volatile Organic Compounds co-treated with Ozone] results in increased expression of SF3B4 mRNA (PMID 32699268)
- [Acrolein co-treated with methacrylaldehyde co-treated with alpha-pinene co-treated with Ozone] results in decreased expression of SFPQ mRNA (PMID 32699268)
- [Air Pollutants results in increased abundance of [Acrolein co-treated with methacrylaldehyde co-treated with alpha-pinene co-treated with Ozone]] which results in decreased expression of SFPQ mRNA (PMID 32699268)
- [Volatile Organic Compounds co-treated with Ozone] results in decreased expression of SFPQ mRNA (PMID 32699268)
- [Acrolein co-treated with methacrylaldehyde co-treated with alpha-pinene co-treated with Ozone] results in decreased expression of SFT2D2 mRNA (PMID 32699268)
- [Air Pollutants results in increased abundance of [Acrolein co-treated with methacrylaldehyde co-treated with alpha-pinene co-treated with Ozone]] which results in decreased expression of SFT2D2 mRNA (PMID 32699268)
- [Volatile Organic Compounds co-treated with Ozone] results in decreased expression of SFT2D2 mRNA (PMID 32699268)
- Ozone inhibits the reaction [[SFTPA1 protein polymorphism binds to SFTPA2 protein polymorphism] inhibits the reaction [Adenosine Triphosphate results in increased secretion of Phosphatidylcholines]] (PMID 15065867)
- Ozone inhibits the reaction [SFTPA1 protein polymorphism inhibits the reaction [Adenosine Triphosphate results in increased secretion of Phosphatidylcholines]] (PMID 15065867)
- Ozone inhibits the reaction [SFTPA1 protein polymorphism results in increased expression of TNF protein] (PMID 14617519)
- Ozone promotes the reaction [SFTPA1 protein polymorphism binds to SFTPA1 protein polymorphism] (PMID 15065867)
- SFTPA1 gene SNP affects the susceptibility to [Air Pollutants results in increased abundance of Ozone] (PMID 37386634)
- SFTPA1 protein affects the susceptibility to Ozone (PMID 11781168)
- SFTPA1 protein promotes the reaction [Ozone results in increased expression of TNF protein] (PMID 11781168)
- Ozone inhibits the reaction [[Bleomycin co-treated with SFTPA2 protein polymorphism] results in increased expression of TNF protein] (PMID 14617519)
- Ozone inhibits the reaction [SFTPA2 protein polymorphism inhibits the reaction [Adenosine Triphosphate results in increased secretion of Phosphatidylcholines]] (PMID 15065867)
- Ozone inhibits the reaction [SFTPA2 protein polymorphism results in increased expression of TNF protein] (PMID 14617519)
- Ozone promotes the reaction [SFTPA2 protein polymorphism binds to SFTPA2 protein polymorphism] (PMID 15065867)
- SFTPA2 protein affects the susceptibility to Ozone (PMID 11781168)
- SFTPA2 protein promotes the reaction [Ozone results in increased expression of TNF protein] (PMID 11781168)
- [Air Pollutants results in increased abundance of Ozone] which affects the expression of SFXN2 mRNA (PMID 35430440)
- [Acrolein co-treated with methacrylaldehyde co-treated with alpha-pinene co-treated with Ozone] affects the expression of SFXN3 mRNA (PMID 32699268)
- [Air Pollutants results in increased abundance of [Acrolein co-treated with methacrylaldehyde co-treated with alpha-pinene co-treated with Ozone]] which affects the expression of SFXN3 mRNA (PMID 32699268)
- [Volatile Organic Compounds co-treated with Ozone] affects the expression of SFXN3 mRNA (PMID 32699268)
- [Acrolein co-treated with methacrylaldehyde co-treated with alpha-pinene co-treated with Ozone] results in increased oxidation of SFXN5 mRNA (PMID 32699268)
- [Acrolein co-treated with methacrylaldehyde co-treated with Ozone] results in increased oxidation of SFXN5 mRNA (PMID 32845096)
- [Air Pollutants results in increased abundance of [Acrolein co-treated with methacrylaldehyde co-treated with alpha-pinene co-treated with Ozone]] which results in increased oxidation of SFXN5 mRNA (PMID 32699268)
- [Air Pollutants results in increased abundance of Ozone] which affects the expression of SFXN5 mRNA (PMID 35430440)
- [Volatile Organic Compounds co-treated with Ozone] results in increased oxidation of SFXN5 mRNA (PMID 32699268)
- [Acrolein co-treated with methacrylaldehyde co-treated with alpha-pinene co-treated with Ozone] results in increased expression of SGMS1 mRNA (PMID 32699268)
- [Acrolein co-treated with methacrylaldehyde co-treated with Ozone] results in increased expression of SGMS1 mRNA (PMID 32845096)
- [Air Pollutants results in increased abundance of [Acrolein co-treated with methacrylaldehyde co-treated with alpha-pinene co-treated with Ozone]] which results in increased expression of SGMS1 mRNA (PMID 32699268)
- [Volatile Organic Compounds co-treated with Ozone] results in increased expression of SGMS1 mRNA (PMID 32699268)
- [Acrolein co-treated with methacrylaldehyde co-treated with alpha-pinene co-treated with Ozone] results in increased oxidation of SGSM3 mRNA (PMID 32699268)
- [Air Pollutants results in increased abundance of [Acrolein co-treated with methacrylaldehyde co-treated with alpha-pinene co-treated with Ozone]] which results in increased oxidation of SGSM3 mRNA (PMID 32699268)
- [Volatile Organic Compounds co-treated with Ozone] results in increased oxidation of SGSM3 mRNA (PMID 32699268)
- [Acrolein co-treated with methacrylaldehyde co-treated with alpha-pinene co-treated with Ozone] results in increased oxidation of SH2B1 mRNA (PMID 32699268)
- [Air Pollutants results in increased abundance of [Acrolein co-treated with methacrylaldehyde co-treated with alpha-pinene co-treated with Ozone]] which results in increased oxidation of SH2B1 mRNA (PMID 32699268)
- [Volatile Organic Compounds co-treated with Ozone] results in increased oxidation of SH2B1 mRNA (PMID 32699268)
- [Air Pollutants results in increased abundance of Ozone] which affects the expression of SH2B2 mRNA (PMID 35430440)
- [Aripiprazole co-treated with Ozone] results in decreased expression of SH2B2 mRNA (PMID 31476115)
- [Acrolein co-treated with methacrylaldehyde co-treated with alpha-pinene co-treated with Ozone] results in increased oxidation of SH3BGRL mRNA (PMID 32699268)
- [Air Pollutants results in increased abundance of [Acrolein co-treated with methacrylaldehyde co-treated with alpha-pinene co-treated with Ozone]] which results in increased oxidation of SH3BGRL mRNA (PMID 32699268)
- [Volatile Organic Compounds co-treated with Ozone] results in increased oxidation of SH3BGRL mRNA (PMID 32699268)
- [Acrolein co-treated with methacrylaldehyde co-treated with Ozone] results in increased expression of SH3BP2 mRNA (PMID 32845096)
- [Air Pollutants results in increased abundance of Ozone] which affects the expression of SH3BP2 mRNA (PMID 35430440)
- [Acrolein co-treated with methacrylaldehyde co-treated with alpha-pinene co-treated with Ozone] results in decreased expression of SH3BP4 mRNA (PMID 32699268)
- [Air Pollutants results in increased abundance of [Acrolein co-treated with methacrylaldehyde co-treated with alpha-pinene co-treated with Ozone]] which results in decreased expression of SH3BP4 mRNA (PMID 32699268)
- [Volatile Organic Compounds co-treated with Ozone] results in decreased expression of SH3BP4 mRNA (PMID 32699268)
- [Air Pollutants results in increased abundance of Ozone] which affects the expression of SH3BP5L mRNA (PMID 35430440)
- [Air Pollutants results in increased abundance of Ozone] which affects the expression of SH3D19 mRNA (PMID 35430440)
- [Air Pollutants results in increased abundance of Ozone] which affects the expression of SH3D21 mRNA (PMID 35430440)
- [Acrolein co-treated with methacrylaldehyde co-treated with alpha-pinene co-treated with Ozone] results in increased oxidation of SH3GL1 mRNA (PMID 32699268)
- [Acrolein co-treated with methacrylaldehyde co-treated with Ozone] results in increased oxidation of SH3GL1 mRNA (PMID 32845096)
- [Air Pollutants results in increased abundance of [Acrolein co-treated with methacrylaldehyde co-treated with alpha-pinene co-treated with Ozone]] which results in increased oxidation of SH3GL1 mRNA (PMID 32699268)
- [Volatile Organic Compounds co-treated with Ozone] results in increased oxidation of SH3GL1 mRNA (PMID 32699268)
- [[Ozone results in increased oxidation of dimethylselenide] which results in decreased expression of SH3RF3-AS1 mRNA] which results in decreased expression of SH3RF3 mRNA (PMID 33656867)
- [Ozone results in increased oxidation of dimethylselenide] which results in decreased expression of SH3RF3-AS1 mRNA (PMID 33656867)
- [Air Pollutants results in increased abundance of Ozone] which affects the expression of SHARPIN mRNA (PMID 35430440)
- [Air Pollutants results in increased abundance of Ozone] which affects the expression of SHF mRNA (PMID 35430440)
- [Acrolein co-treated with methacrylaldehyde co-treated with alpha-pinene co-treated with Ozone] results in increased expression of SHMT1 mRNA (PMID 32699268)
- [Acrolein co-treated with methacrylaldehyde co-treated with Ozone] results in increased expression of SHMT1 mRNA (PMID 32845096)
- [Air Pollutants results in increased abundance of [Acrolein co-treated with methacrylaldehyde co-treated with alpha-pinene co-treated with Ozone]] which results in increased expression of SHMT1 mRNA (PMID 32699268)
- [Volatile Organic Compounds co-treated with Ozone] results in increased expression of SHMT1 mRNA (PMID 32699268)
- [Acrolein co-treated with methacrylaldehyde co-treated with alpha-pinene co-treated with Ozone] results in increased expression of and results in increased oxidation of SHMT2 mRNA (PMID 32699268)
- [Air Pollutants results in increased abundance of [Acrolein co-treated with methacrylaldehyde co-treated with alpha-pinene co-treated with Ozone]] which results in increased expression of and results in increased oxidation of SHMT2 mRNA (PMID 32699268)
- [Volatile Organic Compounds co-treated with Ozone] results in increased expression of and results in increased oxidation of SHMT2 mRNA (PMID 32699268)
